lims2 (ZFIN:ZDB-GENE-050522-56)
Organism: Danio rerio
Type: Gene Ontology causal activity model

Annotated activities:
- lims2 acts causally upstream of or within regulation of phosphatidylinositol 3-kinase/protein kinase B signal transduction [mutant phenotype: PMID 21670146]
- lims2 acts causally upstream of or within heart contraction [mutant phenotype: PMID 21670146]